Reaction catalysed:
- 2-deoxy-D-ribosyl-base(1) + base(2) = 2-deoxy-D-ribosyl-base(2) + base(1)
Pathways recorded on its proteins:
- Nucleotide metabolism; nucleotide salvage pathway (3)

Swiss-Prot proteins (3 in 3 organisms):
- Lactobacillus johnsonii (strain CNCM I-12250 / La1 / NCC 533): ntd (Q74LQ9)
- Lactobacillus leichmannii: ntd (Q9R5V5)
- Limosilactobacillus fermentum (Lactobacillus fermentum): ntd (Q6YNI5)

This is EC 2.4.2.6, nucleoside deoxyribosyltransferase.
Class: Transferases (EC 2.-.-.-) > Glycosyltransferases (EC 2.4.-.-) > Pentosyltransferases (EC 2.4.2.-)
Comments:
- Base(1) and base(2) represent various purines and pyrimidines.
